MNXR201837: reaction in the MetaNetX namespace

Reaction: Ca(2+) [side 1] + Mn(2+) [side 2] = Ca(2+) [side 2] + Mn(2+) [side 1]
Mass and charge balanced. Transport between compartments.
Compounds:
- Ca(2+) (MNXM128; chebi:29108), Ca, charge 2, SMILES [Ca+2]
- Mn(2+) (MNXM2255; chebi:29035), Mn, charge 2, SMILES [Mn+2]

The same reaction in each source database:
- Rhea 73059: Mn(2+)(out) + Ca(2+)(in) = Mn(2+)(in) + Ca(2+)(out)
